EC 3.1.21.5: type III site-specific deoxyribonuclease (BRENDA) (part 1 of 2)

Roberts, R.J. Restriction enzymes and their isoschizomers (1990), Nucleic Acids Res., 18, 2331-2365.
Organisms: Escherichia coli, Haemophilus influenzae, Salmonella enterica subsp. enterica serovar Typhi
Protein: enzyme EcoP15I; EcoPI [Escherichia coli]; enzyme HinFIII [Haemophilus influenzae]; enzyme StyLTI [Salmonella enterica subsp. enterica serovar Typhi]
Substrates and products: DNA + H2O -> specific double-stranded DNA fragments with terminal 5'-phosphate [Haemophilus influenzae, Escherichia coli, Salmonella enterica subsp. enterica serovar Typhi]
Names used: EcoP15I [Escherichia coli]; HinFIII [Haemophilus influenzae]; a complete listing of all these enzymes and their recognition sites has been produced by R.J. Roberts, this list is updated annually [Escherichia coli]; StyLTI [Salmonella enterica subsp. enterica serovar Typhi]

Roberts, R.J. Restriction and modification enzymes and their recognition sequences (1983), Nucleic Acids Res., 11, r135-r167.
Organisms: Escherichia coli
Substrates and products: DNA + H2O -> specific double-stranded DNA fragments with terminal 5'-phosphate
Names used: a complete listing of all these enzymes and their recognition sites has been produced by R.J. Roberts, this list is updated annually

Roberts, R.J.; Macelis, D. REBASE - restriction enzymes and methylases (2001), Nucleic Acids Res., 29, 268-269.
Organisms: Escherichia coli
Substrates and products: the database REBASE contains information about recognition sites and cleavage sites; products: (not stated)
Crystal structure: database information: http://rebase.neb.com

Kruger, D.H.; Kupper, D.; Meisel, A.; Tierlich, M.; Reuter, M.; Schroeder, C. Restriction endonucleases functionally interacting with two DNA sites (1995), Gene, 157, 165.
Organisms: Escherichia coli
Protein: EcoP15
Substrates and products: DNA + H2O -> specific double-stranded DNA fragments with terminal 5'-phosphate (EcoP15 recognizes nonpalindromic DNA sequences, it requires a pair of nonmethylated inversely orientated recognition sites)

Gorbalenya, A.E.; Koonin, E.V. Endonuclease (R) subunit of type-I and type-III restriction-modification enzymes contain a helicase-like domain (1991), FEBS Lett., 291, 277-281.
Organisms: Escherichia coli
Protein: enzyme EcoK
Substrates and products: DNA + H2O -> specific double-stranded DNA fragments with terminal 5'-phosphate (the enzyme posseses helicase activity which may be involved in local unwinding of DNA in the cleavage sites)

Kunz, A.; Mackeldanz, P.; Mucke, M.; Meisel, A.; Reuter, M.; Schroeder, C.; Kruger, D.H. Mutual activation of two restriction endonucleases: interaction of EcoP1 and EcoP15 (1998), Biol. Chem., 379, 617-620.
Organisms: Escherichia coli
Protein: EcoP15; EcoPI
Substrates and products: DNA + H2O -> specific double-stranded DNA fragments with terminal 5'-phosphate (recognizes nonsymetric nucleotide sequences. A necessary condition for DNA cleavage is the presence of two unmethylated recognition sites which are inversely, head-to-head, oriented in the DNA double strand. A DNA substrate possessing one EcoP1 and one EcoP15 site in the head to head configuration can not be cleaved by an individual enzyme, however it is specifically digested in the simultaneously presence of both enzymes. The two different type III enzymes can functionally cooperate in the cleavage of DNA)

Su, P.; Im, H.; Hsieh, H.; Kang'a, S.; Dunn, N.W. LlaFI, a type III restriction and modification system in Lactococcus lactis (1999), Appl. Environ. Microbiol., 65, 686-693.
Organisms: Lactococcus lactis
Protein: enzyme LlaFI
Substrates and products: DNA + H2O -> specific double-stranded DNA fragments with terminal 5'-phosphate
Cofactors: ATP (required)
Metals and ions: Mg2+ (required)
Activators (+): S-adenosylmethionine (stimulates)
Names used: LlaFI

Meisel, A.; Bickle, T.A.; Kruger, T.A.; Kruger, D.H.; Schroeder, C. Type III restriction enzymes need two inversely oriented recognition sites for DNA cleavage (1992), Nature, 355, 467-469.
Organisms: Escherichia coli
Protein: EcoP15
Substrates and products: DNA + H2O -> specific double-stranded DNA fragments with terminal 5'-phosphate (EcoP15 restriction is a very fast reaction that requires two unmodified recognition sites in inverted orientation. EcoP15 methylation is a slower reaction and is independent of the orientation of the sites)

Meisel, A.; Mackeldanz, P.; Bickle, T.A.; Kruger, D.H.; Schroeder, C. Type III restriction endonucleases translocate DNA in a reaction driven by recognition site-specific ATP hydrolysis (1995), EMBO J., 14, 2958-2966.
Organisms: Escherichia coli
Protein: enzyme EcoP15I
Substrates and products: DNA + H2O -> specific double-stranded DNA fragments with terminal 5'-phosphate (restriction requires a pair of unmethylated, inversely oriented recognition sites. Suicidal restriction by EcoP15I is prevented if all the unmodified sites are in the same orientation. EcoP15I possesses an intrisic ATPase activity, the potential driving force of DNA translocation. The ATPase is recognition site-specific)
Names used: EcoP15I

Saha, S.; Rao, D.N. Mutations in the Res subunit of the EcoPI restriction enzyme that affect ATP-dependent reactions (1997), J. Mol. Biol., 269, 342-354.
Organisms: Escherichia coli
Protein: mutant enzymes: R.EcoPIK90R, R.EcoPIT91A and R.EcoPIH229K; R.EcoPI
Substrates and products: DNA + H2O -> specific double-stranded DNA fragments with terminal 5'-phosphate (R.EcoPI has no strand separation activity)

Hegna, I.K.; Bratland, H.; Kolsto, A.B. BceS1, a new addition to the type III restriction and modification family (2001), FEMS Microbiol. Lett., 202, 189-193.
Organisms: Bacillus cereus
Protein: res (P25241) (strain ATCC 10987, enzyme BceS1)
Cofactors: ATP
Metals and ions: Mg2+ required

Janscak, P.; Sandmeier, U.; Szczelkun, M.D.; Bickle, T.A. Subunit assembly and mode of DNA cleavage of the type III restriction endonucleases EcoP1I and EcoP15I (2001), J. Mol. Biol., 306, 417-431.
Organisms: Escherichia coli, prophage P1
Protein: enzyme EcoP15I [Escherichia coli]; enzyme EcoP1I [prophage P1]
Substrates and products: cooperation of enzyme with EcoP15I in DNa cleavage, cleavage predominantly at EcoP15I site, EcpP1I greatly stimulates EcoP15I nicking activity [Escherichia coli]; cooperation of enzyme with EcoP1I in DNa cleavage, cleavage predominantly at EcoP15I site, EcoP1I greatly stimulates EcoP15I nicking activity [prophage P1]
Variants: D898A (Res subunit, no enzymic activity) [Escherichia coli, prophage P1]; E916A (Res subunit, no enzymic activity) [Escherichia coli, prophage P1]; K918A (Res subunit, no enzymic activity) [Escherichia coli, prophage P1]; P897A (Res subunit, activity similar to wild type) [prophage P1]; R534A (Res subunit, no enzymic activity) [Escherichia coli, prophage P1]
Subunits: tetramer (2 * 105000 + 2 * 74000, deduced from gene sequence) [Escherichia coli, prophage P1]
Molecular weight: 74000 Da (2 * 105000 + 2 * 74000, deduced from gene sequence) [Escherichia coli, prophage P1]; 105000 Da (2 * 105000 + 2 * 74000, deduced from gene sequence) [Escherichia coli, prophage P1]; 407000 Da (sedimentation studies) [Escherichia coli]; 409000 Da (sedimentation studies) [prophage P1]

Bist, P.; Sistla, S.; Krishnamurthy, V.; Acharya, A.; Chandrakala, B.; Rao, D.N. S-adenosyl-L-methionine is required for DNA cleavage by type III restriction enzymes (2001), J. Mol. Biol., 310, 93-109.
Organisms: Escherichia coli
Protein: enzyme EcoP15I
Cofactors: S-adenosyl-L-methionine (endogenously bound, absolutely required)
Activators (+): N4-adenosyl-N4-methyl-2,4-diaminobutanoic acid (may substitute for S-adenosyl-L-methionine); S6-methyl-6-deaminosinefungin (may substitute for S-adenosyl-L-methionine); sinefungin (may substitute for S-adenosyl-L-methionine)
Variants: G448S (mutant of Mod subunit, not able to bind S-adenosyl-L-methionine, no DNA cleavage); mutant c2-134, unable to cleave DNA, mutant c2-440, poor ability to cleave DNA
Subunits: separation of Res and Mod subunits by gel filtration in presence of 2 M NaCl
Renaturation: reconstitution of separated Res and Mod subunits leads to an inactive apoenzyme lacking S-adenosyl-L-methionine, reconstitution in presence of S-adenosyl L-methionine was not successful

Mucke, M.; Reich, S.; Moncke-Buchner, E.; Reuter, M.; Kruger, D.H. DNA cleavage by type III restriction-modification enzyme EcoP15I is independent of spacer distance between two head to head oriented recognition sites (2001), J. Mol. Biol., 312, 687-698.
Organisms: Escherichia coli
Protein: enzyme EcoP15I
Reaction and mechanism: endonucleolytic cleavage of DNA to give specific double-stranded fragments with terminal 5'-phosphates (mechanism)
Substrates and products: cleavage also occurs for two adjacent head to head and tail to tail oriented target sites, but only at one of the two possible sites, DNA translocation is not required

Peakman, L.J.; Antognozzi, M.; Bickle, T.A.; Janscak, P.; Szczelkun, M.D. S-adenosyl methionine prevents promiscuous DNA cleavage by the EcoP1I type III restriction enzyme (2003), J. Mol. Biol., 333, 321-335.
Organisms: prophage P1
Protein: enzyme EcoP1I
Reaction and mechanism: endonucleolytic cleavage of DNA to give specific double-stranded fragments with terminal 5'-phosphates (mechanism)
Substrates and products: cleavage generally depends on ratio of enzyme to cleavage sites, in presence of S-adenosyl-L-methionine, substrates with two cleavage sites in inverted repeats are susceptible, in absence of S-adenosyl-L-methionine, presence of Na+ leads to cleavage only in substrates with two sites in inverted repeats, presence of K+ leads to cleavage of all substrates
Cofactors: S-adenosyl-L-methionine (allosteric activator and specificity factor that ensures that cleavage only occurs when two endonucleases bind two recognition sites in a designated orientation)

Reich, S.; Gossl, I.; Reuter, M.; Rabe, J.P.; Kruger, D.H. Scanning force microscopy of DNA translocation by the type III restriction enzyme EcoP15I (2004), J. Mol. Biol., 341, 337-343.
Organisms: Escherichia coli
Protein: enzyme EcoP1I
Reaction and mechanism: endonucleolytic cleavage of DNA to give specific double-stranded fragments with terminal 5'-phosphates (mechanism, formation of loop structures and DNA translocation)
Cofactors: ATP
Metals and ions: Mg2+

Dryden, D.T.; Murray, N.E.; Rao, D.N. Nucleoside triphosphate-dependent restriction enzymes (2001), Nucleic Acids Res., 29, 3728-3741.
Organisms: Escherichia coli
Protein: enzymes EcoP1I, EcoP15I
Reaction and mechanism: endonucleolytic cleavage of DNA to give specific double-stranded fragments with terminal 5'-phosphates (mechanism, model of DNA translocation and cleavage, overview)
Substrates and products: structural requirements of substrate, overview
Cofactors: ATP
Metals and ions: Mg2+
Subunits: x * 106000, subunit Res, + x * 75000, subunit Mod, deduced from gene sequence; functional interaction of enzymes EcoP1I and EcoP15I
Molecular weight: 75000 Da (x * 106000, subunit Res, + x * 75000, subunit Mod, deduced from gene sequence); 106000 Da (x * 106000, subunit Res, + x * 75000, subunit Mod, deduced from gene sequence)

Handa, N.; Kobayashi, I. Type III restriction is alleviated by bacteriophage (RecE) homologous recombination function but enhanced by bacterial (RecBCD) function (2005), J. Bacteriol., 187, 7362-7373.
Organisms: Escherichia coli
Natural substrates and products: DNA + H2O -> specific double-stranded DNA fragments with terminal 5'-phosphate (action of type III restriction enzymes takes place on replicated or replicating DNA in VIVO and leaves daughter DNAs with breaks at nonallelic sites, that bacteriophage-mediated homologous recombinantion reconstitutes an intact DNA from them, and that REcBCD exonuclease blocks this repair by degradation from the restriction breaks)
Substrates and products: DNA + H2O -> specific double-stranded DNA fragments with terminal 5'-phosphate
Activators (+): type III restriction is enhanced by bacterial (RecBCD) function
Inhibitors (-): type III restriction is alleviated by bacteriophage (RecE) homologous recombination function
Names used: EcoPI

Möncke-Buchner, E.; Mackeldanz, P.; Kruger, D.H.; Reuter, M. Overexpression and affinity chromatography purification of the Type III restriction endonuclease EcoP15I for use in transcriptome analysis (2004), J. Biotechnol., 114, 99-106.
Organisms: Escherichia coli
Substrates and products: DNA + H2O -> specific double-stranded DNA fragments with terminal 5'-phosphate (ECoP15I recognizes the non-symmetric DNA sequence 5'-CAGCAG. For efficient cleavage, the enzyme needs the interaction with two copies of the recognition sequence that have to be inversely oriented in the DNA double-strand. The enzyme cuts the upper DNA strand 25-26 bp and the lower DNA strand 27-28 bp, respectively, downstream of the recognition sequence)
Cloning: cloned into pQE-16 plasmid vector that provides the enzyme with a C-terminal 6His-tag
Application: analysis (transcriptome analysis)
Names used: EcoP15I

Peakman, L.J.; Szczelkun, M.D. DNA communications by Type III restriction endonucleases--confirmation of 1D translocation over 3D looping (2004), Nucleic Acids Res., 32, 4166-4174.
Organisms: Escherichia coli
Substrates and products: DNA + H2O -> specific double-stranded DNA fragments with terminal 5'-phosphate (communication between type III recognition sites by energy-dependent 1D translocation and not by thermally driven 3D looping)
Names used: EcoP15I; EcoPI

Raghavendra, N.K.; Rao, D.N. Unidirectional translocation from recognition site and a necessary interaction with DNA end for cleavage by Type III restriction enzyme (2004), Nucleic Acids Res., 32, 5703-5711.
Organisms: Escherichia coli
Substrates and products: DNA + H2O -> specific double-stranded DNA fragments with terminal 5'-phosphate (cleavage site does not depend on the sequence context of the recognition sie. The enzyme can cleave linear DNA having either recognition sites in the same orientation or a single recognition site. Cleavage occurs predominantly at a site proximal to the DNA end in the case of multiple site substrates. The mechanism requires two enzyme molecules cooperating to elicit double-stranded break on DNA. The enzyme translocates on DNA in a 5' to 3' direction from its recognition site, switch in the direction of enzyme motion at the FNA ends)
Inhibitors (-): HU protein (binding of HU protein interfers with R.EcoP15I cleavage activity); Lac repressor (cleavage can be abolished by the binding of Lac repressor downstream (3' side) but not upstream (5' side) of the recognition site)
Names used: R.EcoP15I

Sears, A.; Szczelkun, M.D. Subunit assembly modulates the activities of the Type III restriction-modification enzyme PstII in vitro (2005), Nucleic Acids Res., 33, 4788-4796.
Organisms: Providencia stuartii, Providencia stuartii 164
Natural substrates and products: DNA + H2O -> specific double-stranded DNA fragments with terminal 5'-phosphate (the intact Res2Mod2 tetramer is a fast endonuclease and slow methyltransferase, thereby favouring DNA cleavage, subassemblies of PstII in which the Res subunits have dissociated are more efficient methyltransferases. DNA cleavage by these lower molecular weight species may only occur if sufficient hsdR associates to form a Res2Mod2 tetramer before methylation occurs. This dynamic association of Res and Mod might play a key role in the control of PstII activity in vivo) [Providencia stuartii, Providencia stuartii 164]
Substrates and products: DNA + H2O -> specific double-stranded DNA fragments with terminal 5'-phosphate [Providencia stuartii, Providencia stuartii 164]; DNA + H2O -> specific double-stranded DNA fragments with terminal 5'-phosphate (recognition sequence: CTGATG. The enzyme requires a substrate with two copies of the recognition site in head-to-head repeat and is dependent on a low level of ATP hydrolysis (about 40 ATP/site/min). PstII can cut DNA with GTP and CTP) [Providencia stuartii, Providencia stuartii 164]
Subunits: tetramer (the intact Res2Mod2 tetramer is a fast endonuclease and slow methyltransferase, thereby favouring DNA cleavage, subassemblies of PstII in which the Res subunits have dissociated are more efficient methyltransferases. DNA cleavage by these lower molecular weight species may only occur if sufficient hsdR associates to form a Res2Mod2 tetramer before methylation occurs. This dynamic association of Res and Mod might play a key role in the control of PstII activity in vivo) [Providencia stuartii]
Names used: PstII [Providencia stuartii]; restriction endonuclease PstII [Providencia stuartii]

Crampton, N.; Roes, S.; Dryden, D.T.; Rao, D.N.; Edwardson, J.M.; Henderson, R.M. DNA looping and translocation provide an optimal cleavage mechanism for the type III restriction enzymes (2007), EMBO J., 26, 3815-3825.
Organisms: Escherichia coli, Escherichia coli P15I
Protein: P15I [Escherichia coli, Escherichia coli P15I]
Crystal structure: study of enzyme-DNA pre-cleavage complexes by atomic force microscopy. DNA loops observed are formed by a contact between site-bound EcoP15I enzyme and a nonspecific region of DNA, and do not result from translocation. Model for restricition by type III enzymes involving both structural elements, and a functional reason for the unusual site orientation required for the cleavage reaction [Escherichia coli]

Wagenfuehr, K.; Pieper, S.; Mackeldanz, P.; Linscheid, M.; Krueger, D.H.; Reuter, M. Structural domains in the type III restriction endonuclease EcoP15I: characterization by limited proteolysis, mass spectrometry and insertional mutagenesis (2007), J. Mol. Biol., 366, 93-102.
Organisms: Escherichia coli
Protein: isoform EcoP15I
Variants: study on the predicted linker region between the two domains of the restriction subunit by insertional mutagenesis. Introduction of up to 18 amino acids in the N- and C-terminal region of the linker. The region tolerated the introduced genetic alterations without loss of catalytic function or changes in cleavage position
Subunits: in the presence of specific DNA, the entire modification subunit of the enzyme is protected from trypsin digestion, whereas in the absence of DNA stable protein domains of the modification subunit are not detected. In contrast, the restriction subunit is comprised of two trypsin-resistant domains of about 77000-79000 Da and 27000-29000 Da, respectively. Both structural restriction domains are connected by a flexible linker region that spans 23 amino acid residues
Cloning: expression in Escherichia coli

Fox, K.L.; Dowideit, S.J.; Erwin, A.L.; Srikhanta, Y.N.; Smith, A.L.; Jennings, M.P. Haemophilus influenzae phasevarions have evolved from type III DNA restriction systems into epigenetic regulators of gene expression (2007), Nucleic Acids Res., 35, 5242-5252.
Organisms: Haemophilus influenzae
Protein: type III restriction-modification system
Natural substrates and products: type III restriction-modification systems play only a minor role in the overall defence of the cell against invasion by foreign DNA
Variants: analysis of several strains for phase variable methyltransferase activity, mod, and restriction endonuclease activity. Of 41 strains in the survey that contain a phase variable mod gene, seven have an obvious mutation in the restriction domain and appear to be dedicated phasevarions. The remaining 15 strains that do not contain a phase variable mod gene are likely to be dedicated, functional, type III restriction-modification systems

Crampton, N.; Yokokawa, M.; Dryden, D.T.; Edwardson, J.M.; Rao, D.N.; Takeyasu, K.; Yoshimura, S.H.; Henderson, R.M. Fast-scan atomic force microscopy reveals that the type III restriction enzyme EcoP15I is capable of DNA translocation and looping (2007), Proc. Natl. Acad. Sci. USA, 104, 12755-12760.
Organisms: Escherichia coli
Protein: isoform EcoP15I
Natural substrates and products: the enzyme uses both diffuse DNA loop formation and ATPase driven translocation of the intervening DNA contour to communicate between two recognition sites
Crystal structure: real-time imaging of enzyme at scan rates of 1-3 frames per s. EcoP15I translocates DNA in an ATP-dependent manner, at a rate of 79 bp/s, resulting in the accumulation of supercoiling. EcoP15I bound to its recognition site also makes nonspecific contacts with other DNA sites, thus forming DNA loops and reducing the distance between the two recognition sites

Neely, R.K.; Roberts, R.J. The BsaHI restriction-modification system: cloning, sequencing and analysis of conserved motifs (2008), BMC Mol. Biol., 9, 48.
Organisms: Geobacillus stearothermophilus, Geobacillus stearothermophilus CPW11
Protein: bsaHIR (B0LX59) [Geobacillus stearothermophilus]
Substrates and products: DNA + H2O -> specific double-stranded DNA fragments with terminal 5'-phosphate (BsaHI recognises a palindromic sequence of bases and cleaves within this sequence between the purine and cytosine bases: GR/CGYC) [Geobacillus stearothermophilus, Geobacillus stearothermophilus CPW11]
Variants: D354A (mutant shows reduced activity compared to the wild type enzyme) [Geobacillus stearothermophilus]; E350A (mutant shows reduced activity compared to the wild type enzyme) [Geobacillus stearothermophilus]; F353A (mutant shows reduced activity compared to the wild type enzyme) [Geobacillus stearothermophilus]; P349A (mutant shows reduced activity compared to the wild type enzyme) [Geobacillus stearothermophilus]; Q344A (mutant shows activity similar to wild type enzyme) [Geobacillus stearothermophilus]; R351A (the activity of the R351A mutant is negligible) [Geobacillus stearothermophilus]; R352A (mutant shows activity similar to the wild type enzyme) [Geobacillus stearothermophilus]; S348A (mutant shows activity similar to the wild type enzyme) [Geobacillus stearothermophilus]
Cloning: expressed in Escherichia coli strain ER2566 [Geobacillus stearothermophilus]
Purification: Ni-NTA agarose column chromatography [Geobacillus stearothermophilus]
Names used: BsaHI [Geobacillus stearothermophilus]

Moencke-Buchner, E.; Rothenberg, M.; Reich, S.; Wagenfuehr, K.; Matsumura, H.; Terauchi, R.; Krueger, D.H.; Reuter, M. Functional characterization and modulation of the DNA cleavage efficiency of type III restriction endonuclease EcoP15I in its interaction with two sites in the DNA target (2009), J. Mol. Biol., 387, 1309-1319.
Organisms: Escherichia coli
Substrates and products: DNA + H2O -> specific double-stranded DNA fragments with terminal 5'-phosphate (EcoP15I rrequires the interaction with two inversely oriented 5'-CAGCAG recognition sites for efficient DNA cleavage); the pre-incubation of EcoP15I with DNA has no significant influence on the enzyme's ability to cleave DNA
Cofactors: ATP; S-adenosyl-L-methionine (S-adenosyl-L-methionine is not necessary for DNA cleavage, the presence of S-adenosyl-L-methionine dramatically impaires DNA cleavage due to competing DNA methylation)
Inhibitors (-): sinefungin neither has an appreciable effect on DNA cleavage by EcoP15I nor compensated for the second recognition site; the catalytic activity of EcoP15I after 3 h of pre-incubation without DNA is strongly decreased
Stability: EcoP15I is stabilized in the presence of specific DNA
Names used: EcoP15I; type III restriction endonuclease

Carpenter, M.A.; Bhagwat, A.S. DNA base flipping by both members of the PspGI restriction-modification system (2008), Nucleic Acids Res., 36, 5417-5425.
Organisms: Pyrococcus sp. GI-H
Substrates and products: DNA + H2O -> specific double-stranded DNA fragments with terminal 5'-phosphate
Metals and ions: Mg2+ (required for activity)
Variants: D138A (catalytically inactive)
Temperature optimum: 80 °C (the optimal temperature for DNA cleavage by PspGI is at 80°C or above)
Thermal stability: 95 °C (half life of 2 h at 95°C)
Cloning: expressed in Escherichia coli strain ER2744
Purification: P11 cellulose phosphate column chromatography
Names used: PspGI (recognizes the sequence CCWGG where W is A or T and cuts DNA before the first C in the cognate sequence); REase

Ramanathan, S.P.; van Aelst, K.; Sears, A.; Peakman, L.J.; Diffin, F.M.; Szczelkun, M.D.; Seidel, R. Type III restriction enzymes communicate in 1D without looping between their target sites (2009), Proc. Natl. Acad. Sci. USA, 106, 1748-1753.
Organisms: Escherichia coli
Substrates and products: DNA + H2O -> specific double-stranded DNA fragments with terminal 5'-phosphate (type III REs require two copies of their asymmetric recognition site in an indirectly repeated, head-to-head orientation cleaving the DNA 25-27 bp downstream of only one of the two sites)
Cofactors: ATP; S-adenosyl-L-methionine
Names used: EcoP15I; EcoPI; type III RE; type III restriction enzyme

Adamczyk-Poplawska, M.; Lower, M.; Piekarowicz, A. Characterization of the NgoAXP: phase-variable type III restriction-modification system in Neisseria gonorrhoeae (2009), FEMS Microbiol. Lett., 300, 25-35.
Organisms: Neisseria gonorrhoeae
Protein: NGO_0546 (Q5F957) (resNgoAXP restriction modification protein)
Substrates and products: phage lambda DNA + H2O -> ? (restriction activity requires the presence of both the restriction modification endonuclease protein and the methylase protein of the NgoAXP restriction modification system)
Molecular weight: 77500 Da (calculated)
Cloning: expression in Escherichia coli
Names used: type III RM system

Schwarz, F.W.; van Aelst, K.; Toth, J.; Seidel, R.; Szczelkun, M.D. DNA cleavage site selection by Type III restriction enzymes provides evidence for head-on protein collisions following 1D bidirectional motion (2011), Nucleic Acids Res., 39, 8042-8051.
Organisms: Escherichia coli
Function: sliding model for long-range communication on DNA by type III restriction enzymes, distribution of cleavage on head-to-head substrates with end bias, overview; physiological function (DNA cleavage by the type III restriction-modification enzymes requires communication in 1D between two distant indirectly-repeated recognitions sites, resulting in non-specific dsDNA cleavage close to only one of the two sites. The cleavage site selection reflects the dynamics of the preceding stochastic enzyme events that are consistent with bidirectional motion in 1D and DNA cleavage following head-on protein collision. The type III REs exhibits site orientation selectivity)
pH optimum: 8 (assay at)
Temperature optimum: 25 °C (assay at)
Names used: EcoP15I; EcoPI

Corvaglia, A.R.; Francois, P.; Hernandez, D.; Perron, K.; Linder, P.; Schrenzel, J. A type III-like restriction endonuclease functions as a major barrier to horizontal gene transfer in clinical Staphylococcus aureus strains (2010), Proc. Natl. Acad. Sci. USA, 107, 11954-11958.
Organisms: Escherichia coli, Staphylococcus aureus
Protein: different strains [Staphylococcus aureus]
Substrates and products: EcoP15I recognizes 5'-CAGCAG-3' as target site. Cleavage occurs at a defined location next to only one of the sites, and one of the two sites is chosen for cleavage randomly, although this is influenced by the base composition of the DNA. The EcoP15I R/M enzyme cuts the sequence CAGCAG(N)25/27 as long as the underlined adenine is unmethylated. Preference for a two-site substrate. ATP hydrolysis is essential for the overall restriction process [Escherichia coli]
Cofactors: ATP (ATP-dependent type III restriction endonuclease) [Escherichia coli]
Function: several models for the mode of action of type III R/M enzymes, detailed overview. 1. Translocation, loop extrusion and collision model. 2. The end reversal model. 3. Transient looping and translocation model from atomic force spectroscopy [Escherichia coli]; physiological function (characterization of a type III-like restriction system present in clinical Staphylococcus aureus strains that prevents transformation with DNA from other bacterial species. Some methicillin-resistant strains are deficient in this restriction system, and thus are hypersusceptible to the horizontal transfer of DNA from other species, such as Escherichia coli, and could easily acquire a vancomycin-resistance gene from Enterococci, overview) [Staphylococcus aureus]
Subunits: the type III R/M enzymes comprise two modification subunits, each containing a target recognition domain to bind to the target sequence and a methyltransferase catalytic domain to monitor the methylation status of an adenine in the target, and two restriction subunits each containing a DNA helicase and ATP-hydrolysing domain and an endonuclease DNA cleavage domain [Escherichia coli]
Application: inactivation of this restriction system dramatically increases the transformation efficiency of clinical Staphylococcus aureus methicillin-resistant strains, opening the field of molecular genetic manipulation of these strains using DNA of exogenous origin [Staphylococcus aureus]
Names used: ATP-dependent type III restriction endonuclease [Escherichia coli]; EcoP15I [Escherichia coli]; type III DNA restriction/modification enzyme [Escherichia coli]; type III R/M enzyme [Escherichia coli]; type III restriction enzyme [Escherichia coli]; type III-like restriction endonuclease [Staphylococcus aureus]

Van Aelst, K.; Toth, J.; Ramanathan, S.; Schwarz, F.; Seidel, R.; Szczelkun, M. Type III restriction enzymes cleave DNA by long-range interaction between sites in both head-to-head and tail-to-tail inverted repeat (2010), Proc. Natl. Acad. Sci. USA, 107, 9123-9128.
Organisms: Escherichia coli
Natural substrates and products: on linear DNA in contrast, there is only one route and resolvase completely blocks communication and cleavage, while on circular DNA, there are two routes for communication. If one route is blocked by resolvase, the enzyme can use the alternative route. No stepwise motor mechanism for type III enzymes, the enzyme can bypass triplexes during sliding
Substrates and products: DNA end capping stimulates cleavage of tail-to-tail oriented pairs of sites, rates of cleavage of tail-to-tail repeats, ATP hydrolysis rates, and DNA cleavage kinetics, overview
Names used: EcoPI; type III restriction enzyme; type III testriction-modification enzyme

Gupta, Y.K.; Yang, L.; Chan, S.H.; Samuelson, J.C.; Xu, S.Y.; Aggarwal, A.K. Structural insights into the assembly and shape of Type III restriction-modification (R-M) EcoP15I complex by small-angle X-ray scattering (2012), J. Mol. Biol., 420, 261-268.
Organisms: Escherichia coli
Natural substrates and products: DNA + H2O -> specific double-stranded DNA fragments with terminal 5'-phosphate
Names used: EcoP15I; type III restriction-modification enzyme

Toth, J.; van Aelst, K.; Salmons, H.; Szczelkun, M.D. Dissociation from DNA of Type III Restriction-Modification enzymes during helicase-dependent motion and following endonuclease activity (2012), Nucleic Acids Res., 40, 6752-6764.
Organisms: Escherichia coli
Natural substrates and products: DNA + H2O -> specific double-stranded DNA fragments with terminal 5'-phosphate
Names used: EcoP15I; EcoPI; type III restriction-modification enzyme